Anandamide_biosynthesis

Organism: multiple species (generic pathway)
Source: PANTHER Pathway P05727

Anandamide is an endocannabinoid. After it is released to the extracellular space from postsynaptic terminal, it binds to the cannabinoid receptor on the presynaptic terminal (see Endogenous cannabinoid signaling pathway). Anandamide is also transported via carrier-mediated uptake into nerve endings and glia. The nature of the carrier or transporter has not been characterized. It is believed to be through a selective process if facilitated diffusion. It is believed that anandamide can be produced via hydrolysis of the phospholipid precursor N-arachidonoyl phosphatidylethanolamine (PE), catalyzed by a phospholipase D-type activity.
Medline=16938887
Medline=12843414

Steps (the source gives no order; links and order are inferred where one step's product is used by another):

(1) State transition
Inputs: phosphatidylethanolamine
Outputs: N-arachidonoyl PE
Enzyme or catalyst: N-acyl transferase
Leads to: step 2

(2) State transition
Inputs: N-arachidonoyl PE
Outputs: anandamide
Enzyme or catalyst: Phospholipase D